Reaction: L-leucine [side 1] + Na(+) [side 1] + L-serine [side 2] = L-leucine [side 2] + Na(+) [side 2] + L-serine [side 1]
Mass and charge balanced. Transport between compartments.
Compounds:
- L-leucine (MNXM1106761; chebi:57427), C6H13NO2, charge 0, SMILES CC(C)C[C@H]([NH3+])C(=O)[O-]
- Na(+) (MNXM27; chebi:29101), Na, charge 1, SMILES [Na+]
- L-serine (MNXM737787; chebi:33384), C3H7NO3, charge 0, SMILES [NH3+][C@@H](CO)C(=O)[O-]

The same reaction in each source database:
- BiGG: L-Leucine [cytosol] + Sodium [cytosol] + L-Serine [extracellular] = L-Serine [cytosol] + L-Leucine [extracellular] + Sodium [extracellular]
- VMH: Sodium [extracellular] + L-serine [cytosol] + L-leucine [extracellular] => Sodium [cytosol] + L-serine [extracellular] + L-leucine [cytosol]

Names: Y+LAT2 Utilized transport

Source identifiers: BiGG r1810, VMH r1810
MetaNetX MNXR105732
